Chlorpyrifos
Oncorhynchus tshawytscha, Comparative Toxicogenomics Database, MeSH D004390

Chlorpyrifos results in decreased expression of mRNA:
- IGF1, TGFB1 (PMID 15178118)
- IL1B, MX1 (PMID 18691654)

Chlorpyrifos results in increased expression of mRNA:
- IGF1, IL1B, MX1, TGFB1 (PMID 15178118)

Chlorpyrifos results in decreased expression of protein:
- CYP1A (PMID 16011852)
- HSP70 (PMID 15178118)

Chlorpyrifos results in decreased activity of protein:
- ACHE (PMID 15178118)

Chlorpyrifos results in increased expression of protein:
- HSP70 (PMID 15178118)

Chlorpyrifos affects the expression of mRNA:
- IGF1 (PMID 18691654)
